Curated chemical-gene interactions, Comparative Toxicogenomics Database
Organism: organism not stated

Interactions in context:
- the compound binds to and results in increased activity of CNR2 protein (PMID 28624443)

Compound: caryophyllene (MeSH C024714)
